# fumarate reductase (cytochrome)
KEGG ortholog K26318
Symbol: fccA, fcc3
EC: 1.3.2.4

Reactions catalysed:
Succinate + 2 Ferricytochrome c <=> Fumarate + 2 Ferrocytochrome c (R13137)

Pathways:
Citrate cycle (TCA cycle) (map00020)
Pyruvate metabolism (map00620)
Butanoate metabolism (map00650)
Carbon fixation pathways in prokaryotes (map00720)
Metabolic pathways (map01100)
Biosynthesis of secondary metabolites (map01110)
Microbial metabolism in diverse environments (map01120)

Functional classification:
Enzymes > 1. Oxidoreductases > 1.3  Acting on the CH-CH group of donors > 1.3.2  With a cytochrome as acceptor > 1.3.2.4  fumarate reductase (cytochrome)

Cross-references:
COG: COG1053

References:
Gordon EHJ et al. Physiological function and regulation of flavocytochrome c3, the soluble fumarate reductase from Shewanella putrefaciens NCIMB 400. Microbiology (Reading) 144 ( Pt 4):937-945 (1998) PMID:9579067
Doherty MK et al. Identification of the active site acid/base catalyst in a bacterial fumarate reductase: a kinetic and crystallographic study. Biochemistry 39:10695-701 (2000) doi:10.1021/bi000871l
